EC 1.1.1.114: apiose 1-reductase (BRENDA)
Reaction: D-apiitol + NAD+ = D-apiose + NADH + H+
Class: Oxidoreductases > Acting on the CH-OH group of donors > With NAD+ or NADP+ as acceptor
Synonyms: D-apiitol reductase, D-apiose reductase
BRENDA pathways: degradation of sugar alcohols; myo-inositol biosynthesis
KEGG pathways: Biosynthesis of secondary metabolites; Inositol phosphate metabolism; Microbial metabolism in diverse environments; Pentose and glucuronate interconversions; Streptomycin biosynthesis
MetaCyc pathways: erythritol biosynthesis II; myo-, chiro- and scyllo-inositol degradation; myo-inositol degradation I; myo-inositol degradation II; ribitol degradation I; streptomycin biosynthesis

Protein:
- Micrococcus sp., Klebsiella aerogenes [Hanna 1973, Neal 1970]
- gram-negativ coccus isolated from the surface of germinating parsley seeds by enrichment culture; Micrococcus sp. [Chandrsekaran 1982]

Natural substrates and products:
- D-apiitol + NAD+ <=> D-apiose + NADH; Micrococcus sp. [Chandrsekaran 1982]

Substrates and products:
- D-apiitol + NAD+ -> D-apiose + NADH; Micrococcus sp., Klebsiella aerogenes [Hanna 1973, Neal 1970]
- D-erythrose + NADH <=> meso-erythritol + NAD+ (1.5% activity of D-apiose reduction, 1% of D-apiitol oxidation); Klebsiella aerogenes [Neal 1970]
- D-mannitol + NAD+ -> D-mannose + NADH + H+ (1% activity of D-apiitol oxidation); Klebsiella aerogenes [Neal 1970]
- D-ribulose + NADH <=> D-ribitol + NAD+ (8.5% activity of D-apiose reduction, 5.5% of D-apiitol oxidation); Klebsiella aerogenes [Neal 1970]
- meso-erythritol + NAD+ -> D-erythrose + NADH; Micrococcus sp. [Hanna 1973]
- meso-erythritol + NAD+ => D-erythrose + NADH (13% activity of D-apiitol oxidation); Micrococcus sp. [Chandrsekaran 1982]
- myo-inositol + NAD+ -> keto-inositol + NADH; Micrococcus sp. [Hanna 1973]
- myo-inositol + NAD+ -> keto-inositol + NADH (38% activity of D-apiitol oxidation); Micrococcus sp. [Chandrsekaran 1982]

Cofactors:
- NAD+; Micrococcus sp., Klebsiella aerogenes [Chandrsekaran 1982, Hanna 1973, Neal 1970]

Inhibitors (-):
- NADH (0.1 mM); Micrococcus sp. [Chandrsekaran 1982]

KM:
- 0.015 mM for NADH; Micrococcus sp. [Chandrsekaran 1982, Hanna 1973]
- 0.35 mM for NAD+; Micrococcus sp. [Chandrsekaran 1982, Hanna 1973]
- 10 mM for D-apiitol (enzyme activity in crude extracts); Klebsiella aerogenes [Neal 1970]
- 11.6 mM for D-apiitol; Micrococcus sp. [Chandrsekaran 1982, Hanna 1973]
- 20 mM for D-apiose (enzyme activity in crude extracts); Klebsiella aerogenes [Neal 1970]
- 71.4 mM for D-apiose; Micrococcus sp. [Chandrsekaran 1982, Hanna 1973]

Specific activity:
- 0.102 µmol/min/mg; Micrococcus sp. [Chandrsekaran 1982, Hanna 1973]

Molecular weight:
- 110000 Da (sucrose density centrifugation, gel filtration); Micrococcus sp. [Hanna 1973]
- 115000 Da (sucrose density centrifugation, gel filtration); Micrococcus sp. [Chandrsekaran 1982]

pH optimum:
- 10 (oxidation of D-apiitol); Micrococcus sp. [Chandrsekaran 1982]
- 10.5 (oxidation of D-apiitol, enzyme activity in crude extracts); Klebsiella aerogenes [Neal 1970]
- 7.5 (reduction of D-apiose); Micrococcus sp. [Chandrsekaran 1982]
- 7.5 (reduction of D-apiose, enzyme activity in crude extracts); Klebsiella aerogenes [Neal 1970]

Storage:
- -20°C, several weeks, no loss of activity; Micrococcus sp. [Chandrsekaran 1982]

Purification:
- streptomycin sulfate, calcium phosphate gel, ethanol precipitation, DEAE-cellulose, Sephadex G-200; Micrococcus sp. [Chandrsekaran 1982]

References:
[Chandrsekaran 1982] Chandrsekaran, E.V.; Davila, M.; Mendicino, J. D-Apiitol dehydrogenase from bacteria (1982), Methods Enzymol., 89, 228-232.
[Hanna 1973] Hanna, R.; Picken, M.; Mendicino, J. Purification of a specific D-Apiitol dehydrogenase from a Micrococcus isolated from the surface of germinating parsley seeds (1973), Biochim. Biophys. Acta, 315, 259-271.
[Neal 1970] Neal, D.L.; Kindel, P.K. D-Apiose reductase from Aerobacter aerogenes (1970), J. Bacteriol., 101, 910-915.